Pathway figure: Immune responses of macrophages and dendritic cells regulated by mTOR signaling
Paper: Immune responses of macrophages and dendritic cells regulated by mTOR signaling. Karl Katholnig, et al. Biochem Soc Trans. 2013 Aug;41(4):927-933. PMC6322655, F1
Automatic matches of the figure's words to Homo sapiens gene names (unchecked): IGF1, PDK1, PTEN, TSC2, TSC1, RHEB
Automatic matches of the figure's words to Mus musculus gene names (unchecked): Mtor, Rictor, Mlst8, Pdk1, Pten, Tsc2, Tsc1, Rheb

Caption: A simplified view on the mTOR signaling pathway is shown. For details see the discussion in the main text. Comprehensive reviews of the mTOR pathway have been recently published by Cornu et al [] and Laplante & Sabatini [].
